NKIRAS2 (Homo sapiens): relations recorded in Comparative Toxicogenomics Database

NKIRAS2 is affected by acrylamide [PMID 32763439]; aristolochic acid A [PMID 33212167]; benzo[a]pyrene [PMID 27901495]; butan-1-ol [PMID 29432896]; cobalt dichloride [PMID 19376846]; ethanol [PMID 29432896]; isobutanol [PMID 29432896]; lead(0) [PMID 19921347]; o-anisidine [PMID 28089782]; quercetin [PMID 21632981]; sunitinib [PMID 31533062]; valproic acid [PMID 20546886, 23179753, 29154799].